PsnWRKY70 in Regulatory Network Response to Infection with Alternaria alternata (Fr.) Keissl in Populus
Role of PsnWRKY70 in Regulatory Network Response to Infection with Alternaria alternata (Fr.) Keissl in Populus. Wei Wang, et al. Int J Mol Sci. 2022 Jul;23(14):7537. PMC9324512, F8

A proposed model of the PsnWRKY70-mediated regulatory network response to Alternaria infection in Populus. PsnWRKY70 indirectly activated PTI pathway genes, including MAP kinase cascades, calcium channel proteins, calcium-dependent protein kinases, and SA pathway-related genes. It directly binds to the promoters of homologous genes and induces the expression of PsnWRKY6, PsnWRKY18, PsnWRKY22, PsnWRKY22-1, and R genes in the ETI pathway. The gray represents that PsnWRKY70 indirectly regulates genes. The purple represents that PsnWRKY70 directly regulates genes.
